[protein]-C-terminal carboxyl phosphoethanolamide-GPI(H8) + H2O = [protein]-C-terminal carboxyl phosphoethanolamide-GPI(deacylinositol-H8) + a fatty acid + H(+)
Rhea reaction RHEA:83663

Participants:
- [protein]-C-terminal carboxyl phosphoethanolamide-GPI(H8): GENERIC:20182; reactive part a 2-acyl-6-[amino acid carboxyl end amidated-6-phosphoethanolamine-alpha-D-mannosyl-(1->2)-6-phosphoethanolamine-alpha-D-mannosyl-(1->6)-2-phosphoethanolamine-alpha-D-mannosyl-(1->4)-alpha-D-glucosaminyl]-1-(1-radyl,2-acyl-sn-glycero-3-phospho)-1D-myo-inositol residue (CHEBI:233233)
- H2O [water]: CHEBI:15377; formula H2O, charge 0; SMILES O
- [protein]-C-terminal carboxyl phosphoethanolamide-GPI(deacylinositol-H8): GENERIC:20210; reactive part a 6-[amino acid carboxyl end amidated-6-phosphoethanolamine-alpha-D-mannosyl-(1->2)-6-phosphoethanolamine-alpha-D-mannosyl-(1->6)-2-phosphoethanolamine-alpha-D-mannosyl-(1->4)-alpha-D-glucosaminyl]-1-(1-radyl,2-acyl-sn-glycero-3-phospho)-1D-myo-inositol residue (CHEBI:233253)
- a fatty acid [fatty acid anion]: CHEBI:28868; formula CO2R, charge -1; SMILES *C(=O)[O-]
- H(+) [hydron]: CHEBI:15378; formula H, charge 1; SMILES [H+]
Reaction SMILES (left to right): *N[C@@H]([4*])C(=O)NCCOP(=O)([O-])OC[C@H]1O[C@H](O[C@@H]2[C@@H](OC[C@H]3O[C@H](O[C@H]4[C@H](O)[C@@H]([NH3+])[C@@H](O[C@@H]5[C@@H](O)[C@H](O)[C@@H](O)[C@@H](OC([3*])=O)[C@H]5OP(=O)([O-])OC[C@H](CO[1*])OC([2*])=O)O[C@@H]4CO)[C@@H](OP(=O)([O-])OCC[NH3+])[C@@H](O)[C@@H]3O)O[C@H](COP(=O)([O-])OCC[NH3+])[C@@H](O)[C@@H]2O)[C@@H](O)[C@@H](O)[C@@H]1O.[H]O[H]>>*N[C@@H]([3*])C(=O)NCCOP(=O)([O-])OC[C@H]1O[C@H](O[C@@H]2[C@@H](OC[C@H]3O[C@H](O[C@H]4[C@H](O)[C@@H]([NH3+])[C@@H](O[C@@H]5[C@@H](O)[C@H](O)[C@@H](O)[C@@H](O)[C@H]5OP(=O)([O-])OC[C@H](CO[1*])OC([2*])=O)O[C@@H]4CO)[C@@H](OP(=O)([O-])OCC[NH3+])[C@@H](O)[C@@H]3O)O[C@H](COP(=O)([O-])OCC[NH3+])[C@@H](O)[C@@H]2O)[C@@H](O)[C@@H](O)[C@@H]1O.*C(=O)[O-].[H+]
Status: approved, chemically balanced.

Enzymes curated in Swiss-Prot (4 proteins, 4 organisms):
- Homo sapiens (Human): PGAP1, GPI inositol-deacylase (Q75T13; physiological direction left-to-right; curator inference; PMID:24784135, PMID:38167496)
- Mus musculus (Mouse): Pgap1, GPI inositol-deacylase (Q3UUQ7; physiological direction left-to-right; curator inference; PMID:17711852)
- Rattus norvegicus (Rat): Pgap1, GPI inositol-deacylase (Q765A7; physiological direction left-to-right; curator inference; PMID:14734546)
- Xenopus laevis (African clawed frog): pgap1, GPI inositol-deacylase (Q66J01; physiological direction left-to-right; by similarity)

Literature: PMID:14734546, PMID:38167496
